Target: ALKBH5
Organism: Homo sapiens
Identifier: Q6P6C2
Protein name: RNA demethylase ALKBH5

Regulation collected from pathway and interaction resources:
- hsa-miR-1252-5p targets the mRNA of ALKBH5 [miRTarBase; PMID 33975615]
- hsa-miR-193;hsa-miR-193a targets the mRNA of ALKBH5 [miRTarBase; PMID 33968717]

Intercellular roles and location: intracellular, transmembrane, transmembrane predicted